Organism: Botryotinia fuckeliana T4
Core enzymes: TC (Class1)

Genes, in cluster order
- BcBOT5 (ACD65512.1): acetyltransferase BcBOT5
- BcBOT3 (AAQ16574.1): cytochrome P450 monooxygenase BcBOT3
- BcBOT2 (AAQ16575.1): terpene synthase BcBOT2
- BcBOT1 (AAQ16576.1): cytochrome P450 monooxygenase BcBOT1
- BcBOT4 (ACD65513.1): cytochrome P450 monooxygenase BcBOT4

References: PMID 19035644, doi:10.1021/cb800225v

The cluster makes botrydial (FunBGCs FBGC00050).